Cyanoamino acid metabolism in an unnamed organism
Subsystem of iKS1317 (BioModels BIOMD0000001087), a genome-scale metabolic model of an unnamed organism. It holds 3 reactions and 2 genes.
The model assigns no subsystems; reactions are grouped by the KEGG pathway of their KEGG reaction, so a group may be only a fragment of its pathway.

- L-Asparagine + H2O -> L-Aspartate + Ammonium in the cytoplasm. L-asparaginase (EC 3.5.1.38), no gene assigned.
- L-Serine + 5,6,7,8-Tetrahydrofolate -> Glycine + H2O + 5,10-Methylenetetrahydrofolate in the cytoplasm. glycine hydroxymethyltransferase (EC 2.1.2.1), encoded by glyA or glyA or SCO5364.
- Formamide + H2O -> Formate + Ammonium in the cytoplasm. formamidase (EC 3.5.1.49), no gene assigned.